Ortholog: caytaxin
KEGG ortholog K18450
Symbol: ATCAY

Diseases:
- Cerebellar ataxia cayman type (H01038)

Functional classification:
- KEGG Orthology (KO) > Not Included in Pathway or Brite > Unclassified: signaling and cellular processes > Signaling proteins

Genes in model organisms:
- Homo sapiens (human): ATCAY
- Mus musculus (house mouse): Atcay
- Rattus norvegicus (rat): Atcay
- Danio rerio (zebrafish): atcayb, atcaya

Cross-references:
- GO: 0019894

References:
- Buschdorf JP et al. Brain-specific BNIP-2-homology protein Caytaxin relocalises glutaminase to neurite terminals and reduces glutamate levels. J Cell Sci 119:3337-50 (2006) doi:10.1242/jcs.03061
